Automatic matches of the figure's words to Homo sapiens gene names (unchecked): G6PD, ACOD1, ACY1, CS, FH

Caption: The overview of metabolic reprogramming in adipose tissue in EgPSC infected mice. The metabolism diagram which shows the expression profile of key enzymes. “lipoxygenase” pathways were significantly upregulated while “glycolysis,” “tricarboxylic acid (TCA) cycle,” “pentose phosphate pathway,” and “de novo lipogenesis” pathways were dramatically downregulated. Enzymes identified in our study are marked in red oval (upregulated) and green oval (downregulated), while other enzymes are marked in blue oval. HK, hexokinase; PFK, phosphofructokinase; FBP, fructose bisphosphatase; PHI, phosphate isomerase; PK, pyruvate kinase; PDH, pyruvate dehydrogenase complex; G6PD, glucose-6-phosphate dehydrogenase; 6GPDH, 6-phosphogluconate dehydrogenase; CS, citrate synthase; CPT1, carnitine palmitoyltransferase-1; SDH, succinate dehydrogenase; ACO, aconitase; IDH, isocitrate dehydrogenase; αKGDH, α-ketoglutarate dehydrogenase; FH, fumarate hydratase; MDH, malate dehydrogenase; ACOD1, aconitate decarboxylase 1; ACC1, acetyl coenzyme A carboxylase-1; FAS, fatty acid synthase; SREBP-1c, sterol regulatory element-binding protein-1c.
Paper: Microarray Analysis of lncRNA and mRNA Reveals Enhanced Lipolysis Along With Metabolic Remodeling in Mice Infected With Larval Echinococcus granulosus. Yang Lu, et al. Front Physiol. 2020;11:1078. PMC7472464, F7
Pathway figure: Overview of metabolic reprogramming in adipose tissue in EgPSC infected mice
